methyl iodide
Sus scrofa, Comparative Toxicogenomics Database, MeSH C014055

Methyl iodide results in increased alkylation of protein:
- PGK1 (PMID 6697999)
